CTP biosynthesis via de novo pathway in Nostoc sp. (strain PCC 7120 / SAG 25.82 / UTEX 2576)

Class: Pyrimidine metabolism

Sub-pathway: UDP from UMP (UMPK route)
Step 1 of 1: Uridylate kinase, gene pyrH (alr1207), UniProt Q8YXK5, EC 2.7.4.22
  UMP + ATP = UDP + ADP [RHEA:24400]
  Regulation: Allosterically activated by GTP. Inhibited by UTP.
  Location: Cytoplasm
  Function: Catalyzes the reversible phosphorylation of UMP to UDP.
  Evidence for the pathway: by sequence model

Sub-pathway: CTP from UDP
Step 2 of 2: CTP synthase, gene pyrG (alr5000), UniProt Q8YMD4, EC 6.3.4.2
  UTP + L-glutamine + ATP + H2O = CTP + L-glutamate + ADP + phosphate + 2 H(+) [RHEA:26426]
  L-glutamine + H2O = L-glutamate + NH4(+) [RHEA:15889]
  UTP + NH4(+) + ATP = CTP + ADP + phosphate + 2 H(+) [RHEA:16597]
  Regulation: Allosterically activated by GTP, when glutamine is the substrate; GTP has no effect on the reaction when ammonia is the substrate. The allosteric effector GTP functions by stabilizing the protein conformation that binds the tetrahedral intermediate(s) formed during glutamine hydrolysis. Inhibited by the product CTP, via allosteric rather than competitive inhibition.
  Function: Catalyzes the ATP-dependent amination of UTP to CTP with either L-glutamine or ammonia as the source of nitrogen. Regulates intracellular CTP levels through interactions with the four ribonucleotide triphosphates.
  Evidence for the pathway: by sequence model
